Enzyme: MMP14
Organism: Homo sapiens
Modification: cleavage
Protein name: Matrix metalloproteinase-14

Substrates and sites (the sources may list a subunit or partner of the modifying enzyme):
- ACAN: Gln373 [HPRD; PMID 11854269, 9688535]
- C1QBP: Gly152 [HPRD; PMID 11773076]
- CCL7: Gly27 [HPRD; PMID 10947989, 12149192]
- F12: Gly376 [SIGNOR; PMID 10930399]
- FGA: Leu105 [SIGNOR; PMID 10930399]; Phe117 [SIGNOR; PMID 10930399]; Leu433 [SIGNOR; PMID 10930399]
- FGG: Tyr27 [SIGNOR; PMID 10930399]; Leu92 [SIGNOR; PMID 10930399]; Ile105 [SIGNOR; PMID 10930399]
- KISS1: Gly118 [HPRD; PMID 12879005]
- MMP13: Gly54 [HPRD; PMID 8663255]; Glu103 [HPRD; PMID 8663255]